MNXR101329: 1-acylglycerol acylhydrolase (16:0)

Reaction: hexadecanoate (MNXM108) + glycerol (MNXM89612) = 1-monoacylglycerol (16:0) (MNXM147358) + H2O (WATER)
Not balanced or not checked.

The same reaction in each source database:
- BiGG MAGAH160 (1-acylglycerol acylhydrolase (16:0)): Glycerol + H+ + Hexadecanoate (n-C16:0) = H2O H2O + 1-monoacylglycerol (16:0)
- ModelSEED rxn34964 (1-acylglycerol acylhydrolase (16:0); R_MAGAH160): H2O + 1-monoacylglycerol (16:0) = H+ + Glycerol + Palmitate
